PARP11 (poly (ADP-ribose) polymerase family, member 11)
Signalling relations curated in SPIKE. Organism: Homo sapiens.

Interacts with: GTPBP3 (IP) [PMID 16189514, 16713569]; NUP98 (IP) [PMID 17353931]